# Dpagt1, dolichyl-phosphate (UDP-N-acetylglucosamine) N-acetylglucosaminephosphotransferase 1 (GlcNAc-1-P transferase) (Rattus norvegicus)

Lipid-related gene in the LIPID MAPS Proteome Database (LMP013193). Gene ID 300668. UniProt Q6P4Z8.

Synonyms: H2afx;
Map Location: 8q22
KEGG pathways: Metabolic pathways; N-Glycan biosynthesis; N-glycan precursor biosynthesis
Reactome pathways: Asparagine N-linked glycosylation; Biosynthesis of the N-glycan precursor (dolichol lipid-linked oligosaccharide, LLO) and transfer to a nascent protein; Metabolism of proteins; Post-translational protein modification
GO function: phospho-N-acetylmuramoyl-pentapeptide-transferase activity (IEA); UDP-N-acetylglucosamine-dolichyl-phosphate N-acetylglucosaminephosphotransferase activity (IDA)
GO process: dolichol biosynthetic process (IEA); dolichol-linked oligosaccharide biosynthetic process (IDA); dolichol metabolic process (IDA); protein N-linked glycosylation (IEA); UDP-N-acetylglucosamine metabolic process (IDA)
GO component: integral component of membrane (IEA); intracellular membrane-bounded organelle (IDA)
Domains: Glycosyl transferase, family 4